Azocyclotin
KEGG compound C11092

[Properties]
  Formula: C20H35N3Sn
  Exact mass: 437.1853
  Mol weight: 436.222

[Classification]
  Pesticides > Pesticides > Insecticides > Acaricides

[Cross-references]
  CAS: 41083-11-8
  PubChem: 13274
  ChEBI: 2959
  NIKKAJI: J15.830E
